Cpb1 (MGI:MGI:1923953)
GO-CAM causal activity model. Organism: Mus musculus.

Annotated activities:
- Cpb1 has carboxypeptidase activity [sequence orthology: GO_REF:0000008]
- Cpb1 acts causally upstream of or within proteolysis [sequence orthology: GO_REF:0000008]